5-Fluoromuconolactone (cpd15181) in ModelSEED biochemistry

formula C6H4FO4, charge -1, mass 159.0; SMILES O=C1C=C[C@H]([C@@H](F)C(=O)[O-])O1; InChIKey YVULEJQYAMRENW-NQXXGFSBSA-M

Synonyms: (+)-5-fluoromuconolactone

KEGG C16477; MetaCyc CPD-10883

Formed in:
- H+ + 2-Fluoro-cis,cis-muconate <=> 5-Fluoromuconolactone (rxn07907, EC 5.5.1.7)
- H+ + F- + 4-Carboxymethylenebut-2-en-4-olide <=> 5-Fluoromuconolactone (rxn20872, EC 5.5.1.-)
Consumed in:
- H2O + 5-Fluoromuconolactone <=> 2 H+ + F- + Maleylacetate (rxn07908, EC 3.1.1.45)